NAD-dependent malic enzyme (sfcA, PA3471); also called NAD-ME

Organism: Pseudomonas aeruginosa PAO1
General function: Involved in oxidoreductase activity
Specific function: (S)-malate + NAD(+) = pyruvate + CO(2) + NADH

Metabolites:
Carbon dioxide; Hydrogen ion; L-Malic acid; NAD; NADH; Pyruvic acid

Gene Ontology:
Function: binding; catalytic activity; cation binding; ion binding; malate dehydrogenase activity; malic enzyme activity; metal ion binding; NAD or NADH binding; nucleotide binding; oxidoreductase activity; oxidoreductase activity, acting on CH-OH group of donors; oxidoreductase activity, acting on the CH-OH group of donors, NAD or NADP as acceptor
Process: carboxylic acid metabolic process; cellular metabolic process; dicarboxylic acid metabolic process; malate metabolic process; metabolic process; organic acid metabolic process; oxidation reduction; oxoacid metabolic process